RNASEL (ribonuclease L (2,5-oligoisoadenylate synthetase-dependent))
Signalling relations curated in SPIKE. Organism: Homo sapiens.

Upstream: OAS activates (+) RNASEL. The enzyme OAS is activated by dsRNA to produce 5'-phosphorylated, 2-5-linked oligoadenylates (2-5A) that activate RNaseL which, in turn, triggers RNA breakdown, leading to multiple biological functions [Domingo-Gil 2010, PMID 20038200]